Pathway: pseudomonine biosynthesis
Organism: Pseudomonas fluorescens

Class: Siderophore biosynthesis

Member: Histidine decarboxylase, gene hdc, UniProt P95477, EC 4.1.1.22
  L-histidine + H(+) = histamine + CO2 [RHEA:20840]
  Cofactors: pyridoxal 5'-phosphate
